Opioid Signalling
Signed pathway graph from Reactome. Organism: Homo sapiens.

- OPRM1 is released or formed from Opioid:MOR
- Opioid:MOR is a complex of Opioid peptide, OPRM1
- Opioid peptide is released or formed from Opioid:MOR

Genes (1): OPRM1